syndecan
Organism: Homo sapiens
Source: Almen2009, functional category of intercellular communication
Parent category: receptor

Members (3):
1. SDC1, SDC2, SDC3